IRC19 (SGD:S000003956)
GO-CAM causal activity model. Organism: Saccharomyces cerevisiae S288C.

Annotated activities:
- IRC19 acts causally upstream of or within double-strand break repair [mutant phenotype: PMID 38995433]
- IRC19 acts in mitotic recombination [mutant phenotype: PMID 18085829]
- IRC19 acts in ascospore formation [mutant phenotype: PMID 12432101]
- IRC19 has no recorded molecular function [no data found: GO_REF:0000015]
Other statements:
- IRC19 has no recorded location [no data found: GO_REF:0000015]